Riboflavin biosynthesis in Desulforapulum autotrophicum (strain ATCC 43914 / DSM 3382 / VKM B-1955 / HRM2) (Desulfobacterium autotrophicum)

Class: Cofactor biosynthesis

Sub-pathway: 2-hydroxy-3-oxobutyl phosphate from D-ribulose 5-phosphate
Step 1 of 1: 3,4-dihydroxy-2-butanone 4-phosphate synthase, gene ribB (HRM2_28350), UniProt C0QJB0, EC 4.1.99.12
  D-ribulose 5-phosphate = (2S)-2-hydroxy-3-oxobutyl phosphate + formate + H(+) [RHEA:18457]
  Cofactors: Mg(2+), Mn(2+)
  Evidence for the pathway: by sequence model

Sub-pathway: riboflavin from 2-hydroxy-3-oxobutyl phosphate and 5-amino-6-(D-ribitylamino)uracil
Step 1 of 2: 6,7-dimethyl-8-ribityllumazine synthase, gene ribH (HRM2_31240), UniProt C0QKW7, EC 2.5.1.78
  (2S)-2-hydroxy-3-oxobutyl phosphate + 5-amino-6-(D-ribitylamino)uracil = 6,7-dimethyl-8-(1-D-ribityl)lumazine + phosphate + 2 H2O + H(+) [RHEA:26152]
  Function: Catalyzes the formation of 6,7-dimethyl-8-ribityllumazine by condensation of 5-amino-6-(D-ribitylamino)uracil with 3,4-dihydroxy-2-butanone 4-phosphate. This is the penultimate step in the biosynthesis of riboflavin.
  Evidence for the pathway: by sequence model
